Organism: Homo sapiens
Source: CollecTRI2
Regulator class: transcription cofactor
Content: signed links from curated resources and from text mining of abstracts (ExTRI2); counts in brackets are statements of an increase or a decrease

Activated targets (15):
- AKT1 (AKT serine/threonine kinase 1): ExTRI2; PMID 30884248
- ALG2 (ALG2 alpha-1,3/1,6-mannosyltransferase): ExTRI2; PMID 36330465
- ERBB2 (erb-b2 receptor tyrosine kinase 2): ExTRI2; PMID 22479596
- IGF1R (insulin like growth factor 1 receptor): ExTRI2; PMID 30884248
- IKBKG (inhibitor of nuclear factor kappa B kinase regulatory subunit gamma): ExTRI2; PMID 30884248
- MDM2 (MDM2 proto-oncogene): ExTRI2; PMID 30726272, 12101421, 12927808, 16209341
- MRGPRF (MAS related GPR family member F): ExTRI2 (2 up, 0 down); PMID 17182691
- NR3C1 (nuclear receptor subfamily 3 group C member 1): ExTRI2 (2 up, 1 down); PMID 15033475, 34009973, 15657031
- PARP1 (poly(ADP-ribose) polymerase 1): ExTRI2; PMID 36124865
- PROM1 (prominin 1): ExTRI2; PMID 30873590
- RAB11A (RAB11A, member RAS oncogene family): ExTRI2; PMID 30884248
- RNF31 (ring finger protein 31): ExTRI2; PMID 37431163
- SRC (SRC proto-oncogene, non-receptor tyrosine kinase): ExTRI2; PMID 37588411
- STAT3 (signal transducer and activator of transcription 3): ExTRI2; PMID 20805499
- VPS37A (VPS37A subunit of ESCRT-I): ExTRI2; PMID 15240819

Repressed targets (13):
- EGFR (epidermal growth factor receptor): ExTRI2, TRRUST (3 up, 3 down); PMID 19154774, 22479596, 12802020, 23933150, 17369844
- BAX (BCL2 associated X, apoptosis regulator): ExTRI2; PMID 30343281
- TRBV20OR9-2 (T cell receptor beta variable 20/OR9-2 (non-functional)): ExTRI2; PMID 20399684
- STMN1 (stathmin 1): ExTRI2; PMID 8616888
- CDKN1A (cyclin dependent kinase inhibitor 1A): ExTRI2 (0 up, 5 down); PMID 24244542, 11943869
- CEP55 (centrosomal protein 55): ExTRI2, TRRUST; PMID 18948538, 33486193, 17853893
- CFTR (CF transmembrane conductance regulator): ExTRI2; PMID 19307599
- ESR1 (estrogen receptor 1): ExTRI2; PMID 9588212
- HCFC1 (host cell factor C1): ExTRI2; PMID 9588212
- REG4 (regenerating family member 4): TRRUST; PMID 18643869
- AR (androgen receptor): ExTRI2 (1 up, 2 down); PMID 10440698, 33486193, 23146908
- HFE (homeostatic iron regulator): ExTRI2; PMID 20805500
- TP53 (tumor protein p53): ExTRI2; PMID 12101421, 11172041, 11172000

Targets with no sign in the literature, given a positive sign by the database's default rules (6):
- CD2AP (CD2 associated protein): ExTRI2; PMID 17853893
- SLC2A4 (solute carrier family 2 member 4): ExTRI2; PMID 32839388
- VPS28 (VPS28 subunit of ESCRT-I): ExTRI2; PMID 30726272
- HGS (hepatocyte growth factor-regulated tyrosine kinase substrate): ExTRI2; PMID 12900394
- SHISA5 (shisa family member 5): ExTRI2; PMID 17889823
- VPS37B (VPS37B subunit of ESCRT-I): ExTRI2; PMID 15218037

Regulator: TSG101 (tumor susceptibility 101)
